MNXR195226: soluble epoxide hydrolase

Reaction: Unknown (MNXM1104963) = PHOME (MNXM1133086) + H2O (WATER)
Not balanced or not checked.
Compounds:
- Unknown (MNXM1104963; sabiorkM:7)
- PHOME (MNXM1133086; chebi:188252), C23H19NO4, charge 0, SMILES COC1=CC2=C(C=C1)C=C(C(C#N)OC(=O)CC1OC1C1=CC=CC=C1)C=C2
- H2O (WATER; mnx:WATER), H2O, charge 0, SMILES [H]O[H]
EC numbers: 3.3.2.10 (soluble epoxide hydrolase)

The same reaction in each source database:
- SABIO-RK 15848: H2O + 3-Phenyl-cyano(6-methoxy-2-naphthalenyl)methyl ester-2-oxiraneacetic acid = Unknown
